3-phosphoinositide biosynthesis

Organisms with evidence: Homo sapiens, Rattus norvegicus, Saccharomyces cerevisiae
Source: MetaCyc

Identifier: PWY-6352
Synonyms: phosphatidylinositol-3,4-bisphosphate biosynthesis; phosphatidylinositol 3-phosphate biosynthesis; phosphatidylinositol-3,4,5-triphosphate biosynthesis
Pathway class: Phospholipid Biosynthesis
Part of: superpathway of inositol phosphate compounds
Linked pathways: myo-inositol -> myo-inositol biosynthesis
Expected taxonomic range: Eukaryota
References: PMID 9247130, 15716355, 8086005, 18774718, 8181054, 9632630, 12119359, 2553693, 11485317, 7798235, 9599410

Summary:
Phosphoinositides play a key role in signal transduction in the eukaryotic cell, transmitting signals from the cell surface to modulate intracellular processes. One well known phosphoinositide pathway produces the secondary messengers D-myo-inositol (1,4,5)-trisphosphate and diacylglycerol and is described in D-myo-inositol (1,4,5)-trisphosphate biosynthesis.

The 3-phosphoinositide pathway described here is another one of the major pathways of intracellular signal transduction. At the center of this pathway are the phosphatidylinositol 3-kinases (PI 3-kinases), enzymes that produce the monophosphate phosphatidylinositol 3-phosphate, the bisphosphate phosphatidylinositol 3,4-bisphosphate and the trisphosphate phosphatidylinositol 3,4,5-trisphosphate, all important compounds in signaling cascades that influences a wide variety of cellular functions.

The 3-phosphoinositide pathway has been implicated in growth factor-dependent mitogenesis, membrane ruffling and glucose uptake, cell proliferation, oncogenic transformation, cell survival, cell migration, and intracellular protein trafficking. [PMID 8086005]. Some of the products of the PI 3-kinases, namely phosphatidylinositol 3,4-bisphosphate and the trisphosphate phosphatidylinositol 3,4,5-trisphosphate, are almost absent in quiescent cells but are produced rapidly upon stimulation by a variety of factors, suggesting a likely function as second messengers. In addition, these compounds do not seem to be substrates for phospholipases C [PMID 2553693], and it has been proposed that they may act via the activation of certain protein kinases such as Akt/RAC/PKB and certain protein kinase C isoforms [PMID 8181054, 7798235].

The enzymes responsible for the generation of 3' phosphoinositides, phosphatidylinositol 3-kinases, have been assigned to three classes based on structural similarity, substrate specificity, and probable mechanism of activation [PMID 9247130].

Class I is composed of heterodimeric enzymes, each containing one catalytic subunit, encoded by PIK3CA, PIK3CB, PIK3CG or PIK3CD, and one regulatory subunit, encoded by PIK3R1, PIK3R2, PIK3R3, PIK3R5 or PIK3R6. Even though all class I enzymes can phosphorylate in vitro phosphatidylinositol, a 1-phosphatidyl-1D-myo-inositol 4-phosphate and a 1-phosphatidyl-1D-myo-inositol 4,5-bisphosphate, only the later is beleived to be the in vivo substrate (EC 2.7.1.153).

Class II enzymes are monomeric proteins that are distinguished by a carboxy-terminal C2 (CalB) Ca2+-binding domain [PMID 9632630], and are encoded by PIK3C2A, PIK3C2B and PIK3C2G. They accept several types of substrates, and are the only mammalian enzyme thought to catalyze EC 2.7.1.154.

Class III enzymes are heterodimeric, composed of a catalytic subunit (PIK3C3) and a regulatory subunit (PIK3R4). These enzymes, which are homologs of the yeast Vps34p protein, can only phosphorylate an L-1-phosphatidyl-inositol (EC 2.7.1.137).

Steps:
1. a CDP-diacylglycerol + myo-inositol => a 1-phosphatidyl-1D-myo-inositol + CMP + H+ (EC 2.7.8.11; 2.7.8.11-RXN)
   enzyme: CDP-diacylglycerol:myo-inositol phosphatidyltransferase, gene not recorded (protein AtPIS1); cofactors: Mn2+, Mg2+
   enzyme: phosphatidylinositol synthase [Saccharomyces cerevisiae], encoded by PIS1 (YPR113W)
   enzyme: phosphatidylinositol synthase [Homo sapiens], encoded by CDIPT (O14735); activated by Mg2+, Mn2+; inhibited by diphosphate, Zn2+, phosphate, Ca2+; located in endoplasmic reticulum membrane, Golgi membrane
   enzyme: CDP-diacylglycerol:myo-inositol phosphatidyltransferase [Arabidopsis thaliana], encoded by AtPIS1
2. a 1-phosphatidyl-1D-myo-inositol + ATP => a 1-phosphatidyl-1D-myo-inositol 4-phosphate + ADP + H+ (EC 2.7.1.67; 1-PHOSPHATIDYLINOSITOL-KINASE-RXN)
   enzyme: phosphatidylinositol 4-kinase [Homo sapiens], encoded by PI4K2A (Q9BTU6); inhibited by adenosine
   enzyme: phosphatidylinositol 4-kinase [Homo sapiens], encoded by PI4KB (Q9UBF8); inhibited by wortmanin
   enzyme: phosphatidylinositol 4-kinase [Homo sapiens], encoded by PI4K2B (Q8TCG2); located in endoplasmic reticulum membrane, plasma membrane (sensu Animalia), Golgi membrane, cytosol
   enzyme: phosphatidylinositol 4 kinase [Homo sapiens], encoded by PI4KA (P42356)
3. a 1-phosphatidyl-1D-myo-inositol 4-phosphate + ATP => a 1-phosphatidyl-1D-myo-inositol 4,5-bisphosphate + ADP + H+ (EC 2.7.1.68; 2.7.1.68-RXN)
   enzyme: phosphatidylinositol 4 phosphate 5 kinase [Homo sapiens], encoded by PIP5K1C (O60331); activated by a 2,3,4-saturated 1,2-diacyl-sn-glycerol 3-phosphate (allosteric)
   enzyme: phosphatidylinositol-4-phosphate 5-kinase [Homo sapiens], encoded by PIP5K1B (O14986); activated by a 2,3,4-saturated 1,2-diacyl-sn-glycerol 3-phosphate
   enzyme: phosphatidylinositol-4-phosphate 5-kinase [Homo sapiens], encoded by PIP5K1A (Q99755); activated by spermine, a 1,2-diacyl-sn-glycerol 3-phosphate, heparin
4. a 1-phosphatidyl-1D-myo-inositol 4,5-bisphosphate + ATP => 1-phosphatidyl-1D-myo-inositol 3,4,5-trisphosphate + ADP + H+ (EC 2.7.1.153; 2.7.1.153-RXN)
   enzyme: phosphatidylinositol-4,5-bisphosphate 3-kinase [Homo sapiens], encoded by PIK3R2 (O00459) + PIK3CD (O00329), PIK3R3 (Q92569) + PIK3CB (P42338), PIK3R5 (Q8WYR1) + PIK3CG (P48736)
   enzyme: phosphatidylinositol-4,5-bisphosphate 3-kinase [Homo sapiens], encoded by PIK3R1 (P27986) + PIK3CA (P42336), PIK3R6 (Q5UE93) + PIK3CG (P48736); inhibited by wortmanin
5. a 1-phosphatidyl-1D-myo-inositol 4-phosphate + ATP => a 1-phosphatidyl-1D-myo-inositol 3,4-bisphosphate + ADP + H+ (EC 2.7.1.154; 2.7.1.154-RXN)
   enzyme: phosphatidylinositol-4,5-bisphosphate 3-kinase [Homo sapiens], encoded by PIK3C2B (O00750); activated by Ca2+, Mg2+; inhibited by wortmanin
   enzyme: phosphatidylinositol-4-phosphate 3-kinase [Homo sapiens], encoded by PIK3C2A (O00443)
   enzyme: phosphatidylinositol-4,5-bisphosphate 3-kinase [Homo sapiens], encoded by PIK3C2G (O75747)
   follows step 2
6. 1-phosphatidyl-1D-myo-inositol 3,5-bisphosphate + H2O => a 1-phosphatidyl-1D-myo-inositol 3-phosphate + phosphate (EC 3.1.3.-; RXN-10938)
   enzyme: PI(3,5)P25'phosphatase, gene not recorded (protein phosphatidylinositol 5-phosphatase)
   enzyme: phosphatidylinositol 3,5-bisphosphate 5-phosphatase [Saccharomyces cerevisiae], encoded by SAC1 (YKL212W); located in endoplasmic reticulum membrane, Golgi membrane
   enzyme: phosphatidylinositol 3,5-bisphosphate 5-phosphatase [Saccharomyces cerevisiae], encoded by FIG4 (YNL325C)
   enzyme: phosphatidylinositol 3,5-bisphosphate 5-phosphatase [Homo sapiens], encoded by FIG4 (Q92562)
   enzyme: phosphatidylinositol 3,5-bisphosphate 5-phosphatase [Homo sapiens], encoded by SACM1L (Q9NTJ5); located in endoplasmic reticulum membrane, Golgi membrane
   enzyme: phosphatidylinositol 3,5-bisphosphate 5-phosphatase [Arabidopsis thaliana], encoded by 5PTase11
   follows step 8
7. a 1-phosphatidyl-1D-myo-inositol + ATP => a 1-phosphatidyl-1D-myo-inositol 3-phosphate + ADP + H+ (EC 2.7.1.137; 1-PHOSPHATIDYLINOSITOL-3-KINASE-RXN)
   enzyme: phosphatidylinositol 3-kinase [Homo sapiens], encoded by PIK3C3 (Q8NEB9) + PIK3R4 (Q99570); activated by Mn2+; inhibited by wortmanin
   follows step 1
8. a 1-phosphatidyl-1D-myo-inositol 3-phosphate + ATP => 1-phosphatidyl-1D-myo-inositol 3,5-bisphosphate + ADP + H+ (EC 2.7.1.150; 2.7.1.150-RXN)
   enzyme: phosphatidylinositol-3-phosphate 5-kinase [Homo sapiens], encoded by PIKFYVE (Q9Y2I7)
   enzyme: phoshatidylinositol-3-phosphate 5-kinase [Saccharomyces cerevisiae], encoded by FAB1 (YFR019W)
   follows step 6

Genes (30): PIS1, CDIPT, AtPIS1, PI4K2A, PI4KB, PI4K2B, PI4KA, PIP5K1C, PIP5K1B, PIP5K1A, PIK3R2, PIK3CD, PIK3R1, PIK3CA, PIK3R3, PIK3CB, PIK3R6, PIK3CG, PIK3R5, PIK3C2B, PIK3C2A, PIK3C2G, SAC1, FIG4, SACM1L, 5PTase11, PIK3C3, PIK3R4, PIKFYVE, FAB1
